Organism: Streptococcus pneumoniae (strain Taiwan19F-14)

Member: Probable tRNA sulfurtransferase, gene thiI (SPT_1320), UniProt C1CS14, EC 2.8.1.4
  [ThiI sulfur-carrier protein]-S-sulfanyl-L-cysteine + a uridine in tRNA + 2 reduced [2Fe-2S]-[ferredoxin] + ATP + H(+) = [ThiI sulfur-carrier protein]-L-cysteine + a 4-thiouridine in tRNA + 2 oxidized [2Fe-2S]-[ferredoxin] + AMP + diphosphate [RHEA:24176]
  [ThiS sulfur-carrier protein]-C-terminal Gly-Gly-AMP + S-sulfanyl-L-cysteinyl-[cysteine desulfurase] + AH2 = [ThiS sulfur-carrier protein]-C-terminal-Gly-aminoethanethioate + L-cysteinyl-[cysteine desulfurase] + A + AMP + 2 H(+) [RHEA:43340]
  Location: Cytoplasm
  Evidence for the pathway: by sequence model

Sub-pathway: 4-methyl-5-(2-phosphoethyl)-thiazole from 5-(2-hydroxyethyl)-4-methylthiazole
Step 1 of 1: Hydroxyethylthiazole kinase 1, gene thiM1 (SPT_0733), UniProt C1CQI2, EC 2.7.1.50
  5-(2-hydroxyethyl)-4-methylthiazole + ATP = 4-methyl-5-(2-phosphooxyethyl)-thiazole + ADP + H(+) [RHEA:24212]
  Cofactors: Mg(2+)
  Evidence for the pathway: by sequence model
Step 1 of 1: Hydroxyethylthiazole kinase 2, gene thiM2 (SPT_0740), UniProt C1CQI9, EC 2.7.1.50
  5-(2-hydroxyethyl)-4-methylthiazole + ATP = 4-methyl-5-(2-phosphooxyethyl)-thiazole + ADP + H(+) [RHEA:24212]
  Cofactors: Mg(2+)
  Evidence for the pathway: by sequence model

Pathway: thiamine diphosphate biosynthesis (cofactor biosynthesis) in Streptococcus pneumoniae (strain Taiwan19F-14).
